microRNA: hsa-miR-382-5p
Species: Homo sapiens
Database: miRTarBase
Content: experimentally tested microRNA to target interactions; genes are those of the organism named

Repressed targets with strong evidence (7):
- NR3C1 (nuclear receptor subfamily 3 group C member 1): Luciferase reporter assay, Western blotting, qRT-PCR; PMID 32982244
- NFIA (nuclear factor I A): Luciferase reporter assay, Western blot (site GCCATGTACTTGG, GCCCTGTACAAGGC); PMID 25265644
- YBX1 (Y-box binding protein 1): qRT-PCR, Luciferase reporter assay, Western blot (site ACAACUU); qRT-PCR, Luciferase reporter assay, Western blot; PMID 25292190, 31417288
- PTEN (phosphatase and tensin homolog): ELISA, Immunohistochemistry, Luciferase reporter assay, Microarray, qRT-PCR, Western blot (site auAAAACACCAUGAAAAUAAACUU, uaccUACAUCAGUCAACAACAACUUA); PMID 24914051
- NR1H4 (nuclear receptor subfamily 1 group H member 4): Luciferase reporter assay (site TTGGGCTAGATAGAACAACTTT); PMID 34712060
- DRD1 (dopamine receptor D1): Luciferase reporter assay (site AGAAUCAACAGUGAACAGCUUC); PMID 23873704
- MXD1 (MAX dimerization protein 1): Luciferase reporter assay, Western blot; PMID 27520398

Weak evidence from HITS-CLIP, PMID 19536157 (1):
G3BP2

Weak evidence from HITS-CLIP, PMID 23313552 (3):
- B4GALT7 (beta-1,4-galactosyltransferase 7)
- PLEKHA8 (pleckstrin homology domain containing A8)
- TRPV2 (transient receptor potential cation channel subfamily V member 2)

Weak evidence from HITS-CLIP, PMID 23824327 (7):
MRPS18C, KLHDC10, ADO, RPAP2, SAP30, DSN1, SPIC

Weak evidence from HITS-CLIP, PMID 24374217 (40):
ADM, ARL4A, ARMCX3, BBS4, CASP3, CLTC, COPS4, DAD1, DDOST, DICER1, DYNC1H1, FAM199X, FNIP1, HERC2, KIF5C, LUZP6, MTCL1, MTPN, MTRNR2L1, MTRNR2L2, MTRNR2L8, NEXMIF, PARM1, PCNX2, PFKFB2,
PNMA2, PPM1A, PRNP, RAPH1, RBM39, SAR1B, SERGEF, STT3A, SYNJ2, SYT13, TSPYL1, XPO1, XPR1, ZCCHC14, ZNF652

Weak evidence from PAR-CLIP, PMID 20371350 (7):
- RPLP0 (ribosomal protein lateral stalk subunit P0)
- GSKIP (GSK3B interacting protein)
- RAB6A (RAB6A, member RAS oncogene family)
- SLC6A8 (solute carrier family 6 member 8)
- ZFP36L1 (ZFP36 like 1 zinc finger CCCH-type)
- ATG10 (autophagy related 10)
- VAMP3 (vesicle associated membrane protein 3)

Weak evidence from PAR-CLIP, PMID 21572407 (7):
GNL3L SLC25A46 PNPO VEZF1 ATXN1 YAF2 NHS

Weak evidence from PAR-CLIP, PMID 22012620 (10):
- CCND2 (cyclin D2)
- DYRK2 (dual specificity tyrosine phosphorylation regulated kinase 2)
- FMR1 (fragile X messenger ribonucleoprotein 1)
- GPR176 (G protein-coupled receptor 176)
- KLHL3 (kelch like family member 3)
- OTULINL (OTU deubiquitinase with linear linkage specificity like)
- PLSCR4 (phospholipid scramblase 4)
- PTGDR (prostaglandin D2 receptor)
- SF3B1 (splicing factor 3b subunit 1)
- TBL1XR1 (TBL1X/Y related 1)

Weak evidence from PAR-CLIP, PMID 22100165 (9):
- APCDD1 (APC down-regulated 1)
- EXOSC2 (exosome component 2)
- NYAP2 (neuronal tyrosine-phosphorylated phosphoinositide-3-kinase adaptor 2)
- SLC3A1 (solute carrier family 3 member 1)
- SMC3 (structural maintenance of chromosomes 3)
- SMURF2 (SMAD specific E3 ubiquitin protein ligase 2)
- TENT5A (terminal nucleotidyltransferase 5A)
- UFL1 (UFM1 specific ligase 1)
- ZKSCAN5 (zinc finger with KRAB and SCAN domains 5)

Weak evidence from PAR-CLIP, PMID 23446348 (9):
- ATXN3 (ataxin 3)
- CALM1 (calmodulin 1)
- EIF1AX (eukaryotic translation initiation factor 1A X-linked)
- H3C7 (H3 clustered histone 7)
- MTHFD2 (methylenetetrahydrofolate dehydrogenase (NADP+ dependent) 2, methenyltetrahydrofolate cyclohydrolase)
- UBBP4 (ubiquitin B pseudogene 4)
- ZNF264 (zinc finger protein 264)
- ZNF318 (zinc finger protein 318)
- ZNF860 (zinc finger protein 860)

Weak evidence from PAR-CLIP, PMID 23592263 (9):
CTTN, H3C8, MSANTD3, NETO2, PCBP1, PTP4A2, TM4SF1, TMEM209, UBB

Weak evidence from PAR-CLIP, PMID 24398324 (2):
NHLRC3, SLC10A7

Weak evidence from PAR-CLIP, PMID 26701625 (1):
SCAMP4

Weak evidence from PAR-CLIP, PMID 27292025 (1):
DGAT2L6
